A compound

[Properties]
Formula: C21H24N2
Exact mass: 304.1939
Mol weight: 304.43

[Reactions]
3-Geranyl-3-[(Z)-2-isocyanoethenyl]-1H-indole <=> this compound (R12006, EC 5.5.1.33)
this compound + 2-Oxoglutarate + Oxygen + Cl- <=> 12-epi-Fischerindole G + Succinate + CO2 + H2O (R12166, EC 1.14.20.14)

Name of this compound: 12-epi-Fischerindole U
KEGG compound C21840
Also called: (6aS,9S,10R,10aS)-9-Ethenyl-10-isocyano-6,6,9-trimethyl-5,6,6a,7,8,9,10,10a-octahydroindeno[2,1-b]indole

[Cross-references]
PubChem: 375580933
